quinoline-val-asp(OMe)-CH2-OPH
Rattus norvegicus, Comparative Toxicogenomics Database, MeSH C468548

Interactions in context:
- quinoline-val-asp(OMe)-CH2-OPH inhibits the reaction [Manganese results in increased activity of CASP3 protein] (PMID 21985864)
- quinoline-val-asp(OMe)-CH2-OPH inhibits the reaction [15-deoxyprostaglandin J2 results in decreased expression of DNM1L protein] (PMID 20678484)
- quinoline-val-asp(OMe)-CH2-OPH inhibits the reaction [15-deoxyprostaglandin J2 results in decreased expression of FIS1 protein] (PMID 20678484)
- quinoline-val-asp(OMe)-CH2-OPH inhibits the reaction [Manganese results in increased cleavage of SPTAN1 protein] (PMID 21985864)
